Melanin biosynthesis in an organism that the file does not name
Subsystem of OptFlux repository model iWV1314, a genome-scale metabolic model of an organism that the file does not name. It holds 12 reactions and 9 genes.

- oxygen + L-tyrosine_C9H11NO3 => H2O_H2O + L-dopaquinone_C9H9NO4 in the cytosol. Tyrosinase (EC 1.14.18.1), encoded by AO090701000859.
- L-dopaquinone_C9H9NO4 => 2,3-dihydroxyindole_C8H7NO2 in the cytosol. Spontaneous conversion, no gene assigned.
- 2,3-dihydroxyindole_C8H7NO2 => melanins in the cytosol. Spontaneous conversion, no gene assigned.
- oxygen + L-tyrosine_C9H11NO3 => H2O_H2O + L-dopaquinone_C9H9NO4 in the cytosol. Tyrosinase (EC 1.14.18.1), encoded by AO090026000145.
- oxygen + L-tyrosine_C9H11NO3 => H2O_H2O + L-dopaquinone_C9H9NO4 in the cytosol. Tyrosinase (EC 1.14.18.1), encoded by AO090113000032.
- oxygen + L-tyrosine_C9H11NO3 => H2O_H2O + L-dopaquinone_C9H9NO4 in the extracellular. Tyrosinase (EC 1.14.18.1), encoded by AO090026000145.
- oxygen + L-tyrosine_C9H11NO3 => H2O_H2O + L-dopaquinone_C9H9NO4 in the extracellular. Tyrosinase (EC 1.14.18.1), encoded by AO090001000117.
- oxygen + L-tyrosine_C9H11NO3 => H2O_H2O + L-dopaquinone_C9H9NO4 in the extracellular. Tyrosinase (EC 1.14.18.1), encoded by AO090001000383.
- oxygen + L-tyrosine_C9H11NO3 => H2O_H2O + L-dopaquinone_C9H9NO4 in the extracellular. Tyrosinase (EC 1.14.18.1), encoded by AO090038000061.
- oxygen + L-tyrosine_C9H11NO3 => H2O_H2O + L-dopaquinone_C9H9NO4 in the cytosol. Tyrosinase (EC 1.14.18.1), encoded by AO090010000557.
- oxygen + L-tyrosine_C9H11NO3 => H2O_H2O + L-dopaquinone_C9H9NO4 in the cytosol. Tyrosinase (EC 1.14.18.1), encoded by AO090023000424.
- oxygen + L-tyrosine_C9H11NO3 => H2O_H2O + L-dopaquinone_C9H9NO4 in the cytosol. Tyrosinase (EC 1.14.18.1), encoded by AO090012000590.